Pathway figure: The antitumor effect of SST receptors after ligand binding
Paper: The Role of Receptor–Ligand Interaction in Somatostatin Signaling Pathways: Implications for Neuroendocrine Tumors. Agnieszka Milewska-Kranc, et al. Cancers (Basel). 2024 Jan;16(1). PMC10778465, F1
Candidate Homo sapiens genes, from OCR of the figure and alias matching: SSTR5, SSTR2, SSTR1, SSTR4, SSTR3, SST, SRC, BAX

Caption: Mechanism of the antitumor effect of SST receptors after ligand binding. This mechanism involves several key signaling pathways: (1) Adenylate cyclase pathway: SSTR binds to adenylate cyclase and reduces levels of cyclic adenosine monophosphate (cAMP) in the cell. Reducing the concentration of cAMP leads to the inhibition of protein kinase activity, which in turn prevents the activation of oncogenes and inhibits the development and progression of the tumor. (2) Tyrosine protein pathway: SSTR binds to SST, leading to an increase in protein tyrosine phosphatase (PTP), which dephosphorylates and inactivates tyrosine kinase. Many protein kinases can be inhibited, such as mitogen-activated protein kinase (MAPK), leading to inhibition of DNA and protein synthesis. (3) Phosphatidylinositol 3 kinase (PI3K) pathway: SSTR increases the expression of p21 and p27 via PI3K, resulting in the inhibition of phosphorylation of PRb and the cyclin E-dependent kinase 2 complex. (4) Calcium signaling pathway: SSTR causes an ion exchange between Ca2+ and H+, which causes a decrease in the concentration of intracellular calcium, an increase in acidification of the intracellular environment and inhibition of cell proliferation
